Type: protein
Organism: Homo sapiens

Targets:
- [this protein] up-regulates L-citrulline (small molecule) (indirect). PMID 7537672
- [this protein] up-regulates nitric oxide (small molecule) (indirect). PMID 7537672

Regulator: NOS2
Identifier: P35228
Protein name: Nitric oxide synthase, inducible